A Thermodynamic Model of the Cardiac Sarcoplasmic/Endoplasmic Ca(2+) (SERCA) Pump (CellML model, repository ModelEngineering/ExplorerSB)

Publication: PMID 19254563

This CellML model has been unit checked and is known to run in both OpenCell and COR. This particular version of the CellML model describes the three-state cooperative SERCA model and recreates figure 13. In order to recreate this figure we have had to add an additional equation to the model to define the rate of change in Casr. Please also note there are typographical errors in the original paper and [H+] should be raised to the power of n (n=2) for T_Hi and T_Hsr. Also in figure 12 the concentrations of ADP should be 8uM and 20uM rather than 20uM and 40uM.
ABSTRACT: We present a biophysically based kinetic model of the cardiac SERCA pump that consolidates a range of experimental data into a consistent and thermodynamically constrained framework. The SERCA model consists of a number of sub-states with partial reactions that are sensitive to Ca(2+) and pH, and to the metabolites MgATP, MgADP, and Pi. Optimization of model parameters to fit experimental data favors a fully cooperative Ca(2+)-binding mechanism and predicts a Ca(2+)/H(+) counter-transport stoichiometry of 2. Moreover, the order of binding of the partial reactions, particularly the binding of MgATP, proves to be a strong determinant of the ability of the model to fit the data. A thermodynamic investigation of the model indicates that the binding of MgATP has a large inhibitory effect on the maximal reverse rate of the pump. The model is suitable for integrating into whole-cell models of cardiac electrophysiology and Ca(2+) dynamics to simulate the effects on the cell of compromised metabolism arising in ischemia and hypoxia.
The complete original paper reference is cited below:
A Thermodynamic Model of the Cardiac Sarcoplasmic/Endoplasmic Ca(2+) (SERCA) Pump, Kenneth Tran, Nicolas P. Smith, Denis S. Loiselle, and Edmund J. Crampin, 2009, Biophysical Journal, 96 (5) 2029-2042. PubMed ID: 19254563

Component SERCA
  values: k_p1 = 25900 second order rate constant, k_p2 = 2540 first order rate constant, k_p3 = 20.5 first order rate constant, k_m1 = 16 first order rate constant, k_m2 = 67200 second order rate constant, k_m3 = 149 second order rate constant, kdcai = 0.9 millimolar, kdcasr = 2.24 millimolar, kdh1 = 1.09e-05 millimolar, kdhi = 0.00354 millimolar squared, kdhsr = 1.05e-08 millimolar squared, kdh = 7.24e-05 millimolar, n = 2, Ca_i = 0.00015 millimolar, Ca_sr = 0 millimolar, H_i = 0.0001 millimolar, ATP = 5 millimolar, ADP = 0.0363 millimolar, P_i = 1 millimolar
  T_Cai = Ca_i / kdcai
  T_Casr = Ca_sr / kdcasr
  T_H1 = H_i / kdh1
  T_Hi = H_i^n / kdhi
  T_Hsr = H_i^n / kdhsr
  T_H = H_i / kdh
  a_p1 = k_p1 * ATP
  a_p2 = k_p2 * T_Cai^2 / (T_Cai^2 + T_Cai^2 * T_Hi + T_Hi * (1 + T_H1))
  a_p3 = k_p3 * T_Hsr / (T_Casr^2 * T_H + T_H + T_Hsr * (1 + T_H))
  a_m1 = k_m1 * T_Hi / (T_Cai^2 + T_Cai^2 * T_Hi + T_Hi * (1 + T_H1))
  a_m2 = k_m2 * ADP * T_Casr^2 * T_H / (T_Casr^2 * T_H + T_H + T_Hsr * (1 + T_H))
  a_m3 = k_m3 * P_i
  s1 = a_p2 * a_p3 + a_m1 * a_p3 + a_m1 * a_m2
  s2 = a_p1 * a_p3 + a_m2 * a_p1 + a_m2 * a_m3
  s3 = a_p1 * a_p2 + a_m3 * a_m1 + a_m3 * a_p2
  v_cycle = (a_p1 * a_p2 * a_p3 - a_m1 * a_m2 * a_m3) / (s1 + s2 + s3)
  d(Ca_sr)/dtime = 1